fraxetin 5-hydroxylase
Rhea reaction RHEA:57844

Enzyme classification: EC 1.14.14.164, fraxetin 5-hydroxylase
Equation: fraxetin + reduced [NADPH--hemoprotein reductase] + O2 = sideretin (reduced form) + oxidized [NADPH--hemoprotein reductase] + H2O + H(+)
Left side:
- fraxetin: CHEBI:5169; formula C10H8O5, charge 0; SMILES COc1cc2ccc(=O)oc2c(O)c1O
- reduced [NADPH--hemoprotein reductase]: GENERIC:11964; reactive part FMNH2 (CHEBI:57618)
- O2 [dioxygen]: CHEBI:15379; formula O2, charge 0; SMILES O=O
Right side:
- sideretin (reduced form): CHEBI:142095; formula C10H8O6, charge 0; SMILES COc1c(O)c(O)c2oc(=O)ccc2c1O
- oxidized [NADPH--hemoprotein reductase]: GENERIC:11965; reactive part FMN (CHEBI:58210)
- H2O [water]: CHEBI:15377; formula H2O, charge 0; SMILES O
- H(+) [hydron]: CHEBI:15378; formula H, charge 1; SMILES [H+]
Reaction SMILES (left to right): COC1=CC2=C(OC(=O)C=C2)C(O)=C1O.CC1=C(C)C=C2C(=C1)NC1=C(NC(=O)NC1=O)N2C[C@H](O)[C@H](O)[C@H](O)COP(=O)([O-])[O-].O=O>>COC1=C(O)C2=C(OC(=O)C=C2)C(O)=C1O.CC1=C(C)C=C2C(=C1)/N=C1/C(=O)[N-]C(=O)N=C1N2C[C@H](O)[C@H](O)[C@H](O)COP(=O)([O-])[O-].[H]O[H].[H+]
Status: approved, chemically balanced.
Gene Ontology function: GO:0106144 fraxetin 5-hydroxylase activity
Cross-references: MetaCyc RXN-20026

Enzymes curated in Swiss-Prot (1 proteins, 1 organisms):
- Arabidopsis thaliana (Mouse-ear cress): CYP82C4, Xanthotoxin 5-hydroxylase CYP82C4 (Q9SZ46; physiological direction left-to-right; experimental; PMID:29581584)

Literature: PMID:29581584
